CTF1: innate immunity interactions
Curated in InnateDB. Organism: Homo sapiens.

APP physically associates with CTF1 (physical association). protein array, PMID 21832049